methyl ferulate
Homo sapiens, Comparative Toxicogenomics Database, MeSH C530806

Interactions in context:
- methyl ferulate inhibits the reaction [TGFB1 protein results in increased expression of ACTA2 mRNA] (PMID 30543783)
- methyl ferulate inhibits the reaction [TGFB1 protein results in increased expression of ACTA2 protein] (PMID 30543783)
- methyl ferulate inhibits the reaction [TGFB1 protein results in increased expression of COL1A1 mRNA] (PMID 30543783)
- methyl ferulate inhibits the reaction [TGFB1 protein results in increased expression of CYBA mRNA] (PMID 30543783)
- methyl ferulate inhibits the reaction [TGFB1 protein results in increased expression of NOX4 mRNA] (PMID 30543783)
- methyl ferulate inhibits the reaction [TGFB1 protein results in increased phosphorylation of SMAD2 protein] (PMID 30543783)
- methyl ferulate inhibits the reaction [TGFB1 protein results in increased phosphorylation of SMAD3 protein] (PMID 30543783)
- methyl ferulate inhibits the reaction [TGFB1 protein results in increased abundance of Reactive Oxygen Species] (PMID 30543783)
- methyl ferulate inhibits the reaction [TGFB1 protein results in increased expression of TGFBR1 mRNA] (PMID 30543783)
- methyl ferulate inhibits the reaction [TGFB1 protein results in increased expression of TGFBR1 protein] (PMID 30543783)

Effects on cell and tissue processes:
- methyl ferulate results in increased negative regulation of cell population proliferation, in Hepatic Stellate Cells, Cell Line (PMID 30543783)
- methyl ferulate inhibits the reaction [TGFB1 protein results in increased positive regulation of collagen biosynthetic process], in Hepatic Stellate Cells, Cell Line (PMID 30543783)
- methyl ferulate inhibits the reaction [TGFB1 protein results in increased positive regulation of hepatic stellate cell activation], in Hepatic Stellate Cells, Cell Line (PMID 30543783)
